Ints1: innate immunity interactions
Curated in InnateDB. Organism: Mus musculus.

- Eed interacts with Ints1 (physical association). coimmunoprecipitation, stem cell, embryo, PMID 24457600; affinity chromatography technology, PMID 24457600
- Tal1 interacts with Ints1 (physical association; Ints1 dna). chromatin immunoprecipitation assay, hematopoietic progenitor cell, hematopoietic cell line, PMID 19346495